One subsystem of Koduru2022 - Leuconostoc mesenteroides subsp. mesenteroides ATCC 8293 (BioModels MODEL2311240001), a genome-scale metabolic model of Leuconostoc mesenteroides subsp. mesenteroides ATCC 8293: 10 reactions and 10 genes.

1. glycerol-3-phosphate dehydrogenase (NAD), EC 1.1.1.94
   Dihydroxyacetone phosphate + H+ + NADH => Glycerol 3-phosphate + NAD+  (cytoplasm)
   Genes: LEUM_RS02920

2. sn-Glycerol-3-phosphate:NADP+ 2-oxidoreductase, EC 1.1.1.94
   Dihydroxyacetone phosphate + H+ + NADPH => Glycerol 3-phosphate + NADP+  (cytoplasm)
   Genes: LEUM_RS02920

3. CDP-diacylglycerol synthetase, EC 2.7.7.41
   Cytidine triphosphate + H+ + 0.001 L. mesenteroides Phophatidate => 0.001 cdp diacylglycerol + Diphosphate  (cytoplasm)
   Genes: LEUM_RS03345

4. cardiolipin synthase, EC 2.7.8.41
   0.001 cdp diacylglycerol + 0.001 pg_LME <=> 0.001 L. mesenteroides Cardiolipin + Cytidine monophosphate  (cytoplasm)
   Genes: cls [LEUM_RS02830]

5. CDP-acylglycerol synthetase, EC 2.7.7.41
   0.001 L. mesenteroides Monoacylglycerol + Cytidine triphosphate + H+ => 0.001 CDP monoacylglycerol + Diphosphate  (cytoplasm)
   Genes: LEUM_RS03345

6. Phosphatidylglycerol phosphate phosphatase, EC 3.1.3.27
   H2O + 0.001 Phosphatidylglycerophosphate (Ecoli) => 0.001 pg_LME + Phosphate  (cytoplasm)
   Genes: LEUM_RS02065 or LEUM_RS07145

7. sn-Glycero-3-phosphocholine glycerophosphohydrolase, EC 3.1.4.46
   sn-Glycero-3-phosphocholine + H2O => Choline + Glycerol 3-phosphate + H+  (cytoplasm)
   Genes: LEUM_RS03615 or LEUM_RS03005 or LEUM_RS08280

8. UDP glucosyltransferase
   0.01 L. mesenteroides Diacylglycerol + UDPglucose => H+ + 0.01 m12dg_LME + Uridine diphosphate  (cytoplasm)
   Genes: murG [LEUM_RS07315]

9. UDP glucosyltransferase
   0.01 m12dg_LME + UDPglucose => 0.01 d12dg_LME + H+ + Uridine diphosphate  (cytoplasm)
   Genes: murG [LEUM_RS07315]

10. glycerol kinase, EC 2.7.1.30
   ATP + Glycerol => ADP + Glycerol 3-phosphate + H+  (cytoplasm)
   Genes: xylB [LEUM_RS00620]

Subsystem: Glycerophospholipid metabolism